MNXR202466: N-acetyl-glutamate racemase

Reaction: N-acetyl-L-glutamate = N-acetyl-D-glutamate
Mass and charge balanced.
Compounds:
- N-acetyl-L-glutamate (MNXM1370620; chebi:44337), C7H9NO5, charge -2, SMILES CC(=O)N[C@@H](CCC(=O)[O-])C(=O)[O-]
- N-acetyl-D-glutamate (MNXM1379448; chebi:195260), C7H9NO5, charge -2, SMILES CC(=O)N[C@H](CCC(=O)[O-])C(=O)[O-]
EC numbers: 5.1.1.25 (N-acetyl-D-glutamate racemase)

The same reaction in each source database:
- KEGG R13097 (N-acetyl-glutamate racemase): N-Acetyl-D-glutamate <=> N-Acetyl-L-glutamate
- MetaCyc RXN-23864: N-acetyl-D-glutamate => N-acetyl-L-glutamate
- Rhea 76499: N-acetyl-D-glutamate = N-acetyl-L-glutamate
